MNXR130112: dipeptidyl-peptidase I

Reaction: Glycyl-Tyrosyl-amide + hydroxylamine = Glycyl-Tyrosyl-hydroxamic acid + NH4(+)
Not balanced or not checked.
Compounds:
- Glycyl-Tyrosyl-amide (MNXM167866; sabiorkM:25968)
- hydroxylamine (MNXM730229; chebi:15429), H3NO, charge 0, SMILES [H]ON([H])[H]
- Glycyl-Tyrosyl-hydroxamic acid (MNXM167867; sabiorkM:25969)
- NH4(+) (MNXM729302; chebi:28938), H4N, charge 1, SMILES [H][N+]([H])([H])[H]
EC numbers: 3.4.14.1 (dipeptidyl-peptidase I)

The same reaction in each source database:
- SABIO-RK 10867: Hydroxylamine + Glycyl-Tyrosyl-amide = NH3 + Glycyl-Tyrosyl-hydroxamic acid
